MNXR148635: reaction in the MetaNetX namespace

Reaction: 3-(4-oxo-4,5-dihydro-1H-imidazol-5-yl)propanoic acid (MNXM1372141) = formate (MNXM39) + 4-oxoglutaramate (MNXM4374) + NH4(+) (MNXM729302)
Not balanced or not checked.

The same reaction in each source database:
- ModelSEED rxn02984: 4-Imidazolone-5-propanoate = NH3 + Formate + 4-Oxoglutaramate
